Candidate Homo sapiens genes, from OCR of the figure and alias matching: SENP1, SENP3, SENP5, SENP2, STAT3, CDC42, RAC1, ELK1, SUMO2, SENP6, SENP7

Caption: (A) Schematic diagram of SUMO pathway. Post-translational modification of proteins with small ubiquitin-like modifier (SUMO) is a highly dynamic process. SUMO precursors are processed by the corresponding Sentrin/SUMO specific proteases which possess endopeptidase activity (SENP1/2/3/5) to become mature. Conjugation of SUMO to its substrate is programmed by a series of enzymatic cascades catalyzed by E1 activating enzymes (a heterodimeric, Aosl/uba2), E2 conjugating enzyme Ubc9, and E3 ligating enzymes. SUMO2/3 contains the SUMO consensus modification motif (ψKxE/D) (ψ is a hydrophobic amino acid and x is any amino acid) which allows the formation of poly-SUMO chains []. Removal of SUMO from substrate is likewise executed by SUMO specific proteases which possess isopeptidase activity with SENP1/2 has the propensity of releasing SUMO1 rather than SUMO2/3, and SENP3/5 preferentially deconjugates SUMO2/3. While the poly-SUMO chains are specifically edited SENP-6/7 []. (B) Schematic representation of the relevance of SENP3 in regulating BTB dynamic. SENP3 modulates the transcriptional activity of STAT3 which dictates the expression of those genes involved in tight junction, such as ZO-1 and Occludin. Furthermore, SENP3 also orchestrate cytoskeleton architecture through interfering with Rac1/Cdc42-N-WASP-Arp2/3 pathway, and MAPK-Elk1 signaling, which licenses the expression of Profilin-1. Depletion of SENP3 therefore incites the dysfunction of those regulators required for tight junction integrity and cytoskeleton architecture, respectively, in Sertoli cells, and thereby undermines the microenvironment for proper spermatogenesis maintained by BTB dynamic.
Paper: SENP3 grants tight junction integrity and cytoskeleton architecture in mouse Sertoli cells. Di Wu, et al. Oncotarget. 2017 Aug 29;8(35):58430-58442. PMC5601664, Figure 7
Pathway figure: SENP3 grants tight junction integrity and cytoskeleton architecture in mouse Sertoli cells
